Uric Acid (part 2 of 2)
Rattus norvegicus, Comparative Toxicogenomics Database, MeSH D014527

- Uric Acid inhibits the reaction [Acetylcholine inhibits the reaction [Phenylephrine affects positive regulation of vasoconstriction]], in Aorta, Thoracic (PMID 17658639)
- Uric Acid inhibits the reaction [Nitroprusside results in increased protein oxidation], in Muscle, Smooth, Vascular, Cells, Cultured (PMID 16962941)
- Uric Acid inhibits the reaction [Peroxynitrous Acid results in increased protein oxidation], in Muscle, Smooth, Vascular, Cells, Cultured (PMID 16962941)
- Uric Acid inhibits the reaction [S-Nitroso-N-Acetylpenicillamine results in increased protein oxidation], in Muscle, Smooth, Vascular, Cells, Cultured (PMID 16962941)
- [Caffeine affects purine nucleotide metabolic process] which results in increased abundance of Uric Acid, in Kidney (PMID 37865952)
- Haloperidol inhibits the reaction [[potassium bromate affects purine nucleotide metabolic process] which results in increased abundance of Uric Acid], in Kidney (PMID 37865952)
- [naringin affects purine nucleotide metabolic process] which results in decreased abundance of Uric Acid, in Kidney (PMID 37865952)
- naringin inhibits the reaction [[Caffeine affects purine nucleotide metabolic process] which results in increased abundance of Uric Acid], in Kidney (PMID 37865952)
- naringin inhibits the reaction [[potassium bromate affects purine nucleotide metabolic process] which results in increased abundance of Uric Acid], in Kidney (PMID 37865952)
- naringin inhibits the reaction [[[potassium bromate co-treated with Caffeine] affects purine nucleotide metabolic process] which results in increased abundance of Uric Acid], in Kidney (PMID 37865952)
- [potassium bromate affects purine nucleotide metabolic process] which results in increased abundance of Uric Acid, in Kidney (PMID 37865952)
- [[potassium bromate co-treated with Caffeine] affects purine nucleotide metabolic process] which results in increased abundance of Uric Acid, in Kidney (PMID 37865952)
- Colchicine inhibits the reaction [[Uric Acid results in increased reactive oxygen species metabolic process] which results in increased abundance of Reactive Oxygen Species], in Joints, Synovial Membrane (PMID 37555854)
- evodiamine inhibits the reaction [[Uric Acid results in increased reactive oxygen species metabolic process] which results in increased abundance of Reactive Oxygen Species], in Joints, Synovial Membrane (PMID 37555854)
- Uric Acid results in increased reactive oxygen species metabolic process, in Joints, Synovial Membrane (PMID 37555854)
- [Uric Acid results in increased reactive oxygen species metabolic process] which results in increased abundance of Reactive Oxygen Species, in Joints, Synovial Membrane (PMID 37555854)
- Uric Acid inhibits the reaction [Manganese affects regulation of cell size], in Astrocytes, Cells, Cultured (PMID 25817889)
- [Cisplatin affects regulation of metabolic process] which results in decreased abundance of Uric Acid, in Urine (PMID 31926187)
- Melatonin inhibits the reaction [[Tenofovir affects renal tubular secretion] which results in increased abundance of Uric Acid], in Urine (PMID 33146023)
- [Tenofovir affects renal tubular secretion] which results in increased abundance of Uric Acid, in Urine (PMID 33146023)
- Melatonin inhibits the reaction [[Tenofovir affects renal urate salt excretion] which results in increased abundance of Uric Acid], in Urine (PMID 33146023)
- [Tenofovir affects renal urate salt excretion] which results in increased abundance of Uric Acid, in Urine (PMID 33146023)
- Uric Acid results in increased sorbitol biosynthetic process, in Liver (PMID 30651350)
- [Uric Acid results in increased sorbitol biosynthetic process] which results in increased abundance of Sorbitol, in Liver (PMID 30651350)
- Colchicine inhibits the reaction [Uric Acid results in decreased superoxide dismutase activity], in Serum (PMID 37555854)
- evodiamine inhibits the reaction [Uric Acid results in decreased superoxide dismutase activity], in Serum (PMID 37555854)
- Uric Acid results in decreased superoxide dismutase activity, in Serum (PMID 37555854)
- Uric Acid results in increased triglyceride biosynthetic process, in Liver (PMID 30651350)
- [Aflatoxin B1 affects urate biosynthetic process] which results in increased abundance of Uric Acid, in Body Regions (PMID 32418920)
- bisacurone inhibits the reaction [[[Dietary Sugars co-treated with Dietary Fats co-treated with Streptozocin] affects urate biosynthetic process] which results in increased abundance of Uric Acid], in Serum (PMID 36510688)
- Curcumin inhibits the reaction [[decamethrin affects urate biosynthetic process] which results in increased abundance of Uric Acid], in Serum (PMID 31454128)
- [decamethrin affects urate biosynthetic process] which results in increased abundance of Uric Acid, in Serum (PMID 31454128)
- [[Dietary Sugars co-treated with Dietary Fats co-treated with Streptozocin] affects urate biosynthetic process] which results in increased abundance of Uric Acid, in Serum (PMID 36510688)
- [[Fructose results in increased activity of XDH protein] which results in increased urate biosynthetic process] which results in increased abundance of Uric Acid, in Kidney (PMID 31233715)
- Glutamine inhibits the reaction [[[Fructose results in increased activity of XDH protein] which results in increased urate biosynthetic process] which results in increased abundance of Uric Acid], in Kidney (PMID 31233715)
- Glyburide inhibits the reaction [[[Dietary Sugars co-treated with Dietary Fats co-treated with Streptozocin] affects urate biosynthetic process] which results in increased abundance of Uric Acid], in Serum (PMID 36510688)
- [Sitagliptin Phosphate co-treated with Curcumin] inhibits the reaction [[decamethrin affects urate biosynthetic process] which results in increased abundance of Uric Acid], in Serum (PMID 31454128)
- Sitagliptin Phosphate inhibits the reaction [[decamethrin affects urate biosynthetic process] which results in increased abundance of Uric Acid], in Serum (PMID 31454128)
- [tebuconazole affects urate biosynthetic process] which results in decreased abundance of Uric Acid, in Serum (PMID 32735800)
- 7-hydroxycoumarin inhibits the reaction [[Cisplatin affects urate metabolic process] which results in increased abundance of Uric Acid], in Serum (PMID 33522649)
- [9,10-Dimethyl-1,2-benzanthracene affects urate metabolic process] which results in increased abundance of Uric Acid, in Plasma (PMID 32623939)
- [Acrylamide affects urate metabolic process] which results in increased abundance of Uric Acid, in Serum (PMID 38348719)
- [[Air Pollutants results in increased abundance of [Particulate Matter co-treated with Ozone]] which affects urate metabolic process] which results in increased abundance of Uric Acid, in Urine (PMID 36423397)
- [Allura Red AC Dye affects urate metabolic process] which results in increased abundance of Uric Acid, in Serum (PMID 30280050)
- anethole inhibits the reaction [[Doxorubicin affects urate metabolic process] which results in increased abundance of Uric Acid], in Serum (PMID 39029857)
- APLN protein modified form inhibits the reaction [[Fructose results in decreased urate metabolic process] which results in increased abundance of Uric Acid], in Serum (PMID 30710622)
- [Arsenic Trioxide affects urate metabolic process] which results in increased abundance of Uric Acid, in Serum (PMID 37689273)
- [bisphenol A affects urate metabolic process] which results in increased abundance of Uric Acid, in Serum (PMID 31091348)
- bisphenol A diglycidyl ether inhibits the reaction [estradiol 3-benzoate inhibits the reaction [[[Oxygen deficiency co-treated with Blood Glucose deficiency] affects urate metabolic process] which results in increased abundance of Uric Acid]], in Serum (PMID 27363640)
- Bosentan inhibits the reaction [[[sodium arsenite results in increased abundance of Arsenic] which affects urate metabolic process] which results in increased abundance of Uric Acid], in Serum (PMID 33026618)
- [Cadmium affects urate metabolic process] which results in increased abundance of Uric Acid, in Serum (PMID 36052148)
- [Cisplatin affects urate metabolic process] which results in increased abundance of Uric Acid, in Serum (PMID 33522649, 34569348)
- [Copper Sulfate results in decreased urate metabolic process] which results in increased abundance of Uric Acid, in Serum (PMID 30431687)
- Curcumin analog inhibits the reaction [[Copper Sulfate results in decreased urate metabolic process] which results in increased abundance of Uric Acid], in Serum (PMID 30431687)
- Curcumin inhibits the reaction [[Copper Sulfate results in decreased urate metabolic process] which results in increased abundance of Uric Acid], in Serum (PMID 30431687)
- Curcumin inhibits the reaction [[Tartrazine affects urate metabolic process] which results in increased abundance of Uric Acid], in Serum (PMID 28239801)
- Deferoxamine inhibits the reaction [[Copper Sulfate results in decreased urate metabolic process] which results in increased abundance of Uric Acid], in Serum (PMID 30431687)
- [Dietary Fats affects urate metabolic process] which results in increased abundance of Uric Acid, in Plasma (PMID 39828067)
- [Dimethoate affects urate metabolic process] which results in increased abundance of Uric Acid, in Serum (PMID 39419344)
- [Doxorubicin affects urate metabolic process] which results in increased abundance of Uric Acid, in Serum (PMID 39029857)
- estradiol 3-benzoate inhibits the reaction [[[Oxygen deficiency co-treated with Blood Glucose deficiency] affects urate metabolic process] which results in increased abundance of Uric Acid], in Serum (PMID 27363640)
- [Eugenol affects urate metabolic process] which results in decreased abundance of Uric Acid, in Serum (PMID 39793947)
- Febuxostat inhibits the reaction [[Thioacetamide affects urate metabolic process] which results in increased abundance of Uric Acid], in Serum (PMID 39489394)
- [Fructose affects urate metabolic process] which results in increased abundance of Uric Acid, in Serum (PMID 22627169)
- [imiprothrin affects urate metabolic process] which results in increased abundance of Uric Acid, in Serum (PMID 33638779)
- [Indomethacin affects urate metabolic process] which results in increased abundance of Uric Acid, in Kidney (PMID 36868495)
- [[lipopolysaccharide, Escherichia coli O111 B4 co-treated with Galactosamine] affects urate metabolic process] which results in increased abundance of Uric Acid, in Serum (PMID 35838105)
- Luteolin inhibits the reaction [[bisphenol A affects urate metabolic process] which results in increased abundance of Uric Acid], in Serum (PMID 31091348)
- Metformin inhibits the reaction [[Fructose affects urate metabolic process] which results in increased abundance of Uric Acid], in Serum (PMID 22627169)
- [methylmercuric chloride affects urate metabolic process] which results in increased abundance of Uric Acid, in Feces (PMID 31918252)
- [NG-Nitroarginine Methyl Ester affects urate metabolic process] which results in increased abundance of Uric Acid, in Serum (PMID 34797181)
- [[Oxygen deficiency co-treated with Blood Glucose deficiency] affects urate metabolic process] which results in increased abundance of Uric Acid, in Serum (PMID 27363640)
- pimagedine inhibits the reaction [[sodium arsenite affects urate metabolic process] which results in increased abundance of Uric Acid], in Serum (PMID 34006163)
- purpurin anthraquinone inhibits the reaction [[[lipopolysaccharide, Escherichia coli O111 B4 co-treated with Galactosamine] affects urate metabolic process] which results in increased abundance of Uric Acid], in Serum (PMID 35838105)
- Quercetin inhibits the reaction [[Cadmium affects urate metabolic process] which results in increased abundance of Uric Acid], in Serum (PMID 36052148)
- Resveratrol inhibits the reaction [[Fructose affects urate metabolic process] which results in increased abundance of Uric Acid], in Serum (PMID 22627169)
- S-methylisothiopseudouronium inhibits the reaction [[sodium arsenite affects urate metabolic process] which results in increased abundance of Uric Acid], in Serum (PMID 34006163)
- [sodium arsenite affects urate metabolic process] which results in increased abundance of Uric Acid, in Serum (PMID 34006163)
- [[sodium arsenite results in increased abundance of Arsenic] which affects urate metabolic process] which results in increased abundance of Uric Acid, in Serum (PMID 33026618)
- [Tartrazine affects urate metabolic process] which results in increased abundance of Uric Acid, in Serum (PMID 28239801)
- [Thioacetamide affects urate metabolic process] which results in increased abundance of Uric Acid, in Serum (PMID 39489394)
- Ursolic Acid inhibits the reaction [[Cisplatin affects urate metabolic process] which results in increased abundance of Uric Acid], in Serum (PMID 34569348)
- vinpocetine inhibits the reaction [[Acrylamide affects urate metabolic process] which results in increased abundance of Uric Acid], in Serum (PMID 38348719)
- [Vorinostat affects urate metabolic process] which affects the abundance of Uric Acid, in Serum (PMID 28084089)
- [[Dichlorodiphenyl Dichloroethylene co-treated with Dietary Fats] results in increased urate transport] which results in increased abundance of Uric Acid, in Plasma (PMID 28572628)
- [Mercuric Chloride affects urea metabolic process] which results in increased abundance of Uric Acid, in Serum (PMID 32599119)
- Atorvastatin inhibits the reaction [Uric Acid inhibits the reaction [Acetylcholine affects vasodilation]], in Aorta, Thoracic (PMID 17658639)
- bis(maltolato)oxovanadium(IV) inhibits the reaction [Uric Acid inhibits the reaction [Acetylcholine affects vasodilation]], in Aorta, Thoracic (PMID 17658639)
- Glyburide inhibits the reaction [bis(maltolato)oxovanadium(IV) inhibits the reaction [Uric Acid inhibits the reaction [Acetylcholine affects vasodilation]]], in Aorta, Thoracic (PMID 17658639)
- Uric Acid inhibits the reaction [Acetylcholine affects vasodilation], in Aorta, Thoracic (PMID 17658639)
- Colchicine inhibits the reaction [Uric Acid affects walking behavior], in Ankle Joint (PMID 33894285)
- simiaowan inhibits the reaction [Uric Acid affects walking behavior], in Ankle Joint (PMID 33894285)
- Uric Acid affects walking behavior, in Ankle Joint (PMID 33894285)
- [Benzo(a)pyrene affects xanthine metabolic process] which results in increased abundance of Uric Acid, in Lung (PMID 36736873)
- [colistinmethanesulfonic acid affects xanthine metabolic process] which results in decreased abundance of Uric Acid, in Kidney (PMID 35189178)
- [Genistein affects xanthine metabolic process] which results in decreased abundance of Uric Acid, in Plasma (PMID 39954026)
- [paclobutrazol affects xanthine metabolic process] which results in decreased abundance of Uric Acid, in Urine (PMID 35298131)
- [Venlafaxine Hydrochloride affects xanthine metabolic process] which results in increased abundance of Uric Acid, in Serum (PMID 36063371)
- Colchicine inhibits the reaction [Uric Acid results in increased xanthine oxidase activity], in Serum (PMID 37555854)
- evodiamine inhibits the reaction [Uric Acid results in increased xanthine oxidase activity], in Serum (PMID 37555854)
- Uric Acid results in increased xanthine oxidase activity, in Serum (PMID 37555854)
